MYL6: innate immunity interactions
Curated in InnateDB. Organism: Homo sapiens.

IL7R interacts with MYL6 (physical association). anti bait coimmunoprecipitation, CD4-positive helper T cell, PMID 20167604
MYL6 interacts with TSGA10 (physical association). affinity chromatography technology, macrophage, peripheral blood, PMID 20797700
NDUFAF1 physically interacts with MYL6 (physical interaction). tandem affinity purification, kidney cell line, PMID 17344420
SUZ12 interacts with MYL6 (physical association). anti bait coimmunoprecipitation, epithelial cell, prostate gland, PMID 24457600; affinity chromatography technology, PMID 24457600